Oxidized polyvinyl alcohol (cpd11819) in ModelSEED biochemistry

KEGG C01166

Formed in:
- O2 + PVA <=> H2O2 + Oxidized polyvinyl alcohol (rxn06319, EC 1.1.3.30)
- A + PVA <=> AH2 + Oxidized polyvinyl alcohol (rxn06320, EC 1.1.2.6, 1.1.99.23)
- Cytochrome c3+ + PVA <=> H+ + Cytochrome c2+ + Oxidized polyvinyl alcohol (rxn39379)